carbon disulfide oxidation III (metazoa) (MetaCyc pathway; reactions matched in BKMS-react)

- carbon disulfide hydrolase (EC 3.13.1.5); carbonyl sulfide hydrolase (EC 3.13.1.7); carbonic anhydrase (EC 4.2.1.1) [Homo sapiens CA12, CA13, CA14, CA1, CA2, CA3, CA4, CA5A, CA5B, CA6, CA7, CA9; Mus musculus Ca12, Ca13, Ca14, Ca15, Ca1, Ca2, Ca3, Ca4, Ca5a, Ca5b, Ca6, Ca7; Saccharomyces cerevisiae S288C NCE103; Escherichia coli K-12 can, cynT; Arabidopsis thaliana ACA1, ACA2, ACA3, ACA4, ACA5, ACA6, ACA7, ACA8, BCA1, BCA2, BCA3, BCA4; Bacillus subtilis subsp. subtilis str. 168 ytiB, yvdA]: carbonyl sulfide + H2O = CO2 + hydrogen sulfide
   note: natural substrates
   ids: MetaCyc RXN-1901; SABIO-RK 14362; BRENDA BR50721
- no enzyme assigned: carbonyl sulfide + H2O = monothiocarbonate + H+
   note: |FRAME:CARBONYL-SULFIDE "Carbonyl sulfide"| and |FRAME:CPD-8042| exist in an equilibrium. Acidification causes a quantitative shift toward |FRAME:CARBONYL-SULFIDE|  |CITS: [3814176]|.; natural substrates
   ids: MetaCyc RXN-14721
-  (EC 1.14.14): carbon disulfide + dioxygen + reduced [NADPH-hemoprotein reductase] = sulfinylidenemethanethione + H2O + oxidized [NADPH-hemoprotein reductase]
   note: natural substrates, generic, protein
   ids: MetaCyc RXN-19031
- no enzyme assigned: monothiocarbonate + H+ = CO2 + hydrogen sulfide
   note: natural substrates
   ids: MetaCyc RXN-14720
- no enzyme assigned: sulfinylidenemethanethione + H2O = monothiocarbonate + sulfur(0) + H+
   note: natural substrates
   ids: MetaCyc RXN-19032
Gene names in square brackets are Swiss-Prot proteins with that EC number.